idelalisib
Homo sapiens, Comparative Toxicogenomics Database, MeSH C552946

Idelalisib results in increased expression of mRNA:
- NAT10 (PMID 35877022)
- PIK3IP1 (PMID 23676220)

Idelalisib results in decreased phosphorylation of protein:
- AKT1 (PMID 23676220)

Idelalisib affects the susceptibility to protein:
- FAS (PMID 31445927)

Idelalisib results in increased expression of protein:
- HIF1A (PMID 34978009)

Idelalisib results in decreased expression of protein:
- MMP9 (PMID 34978009)

Idelalisib results in increased susceptibility to protein:
- TNF (PMID 31445927)

Interactions in context:
- AKT activator SC79 inhibits the reaction [[idelalisib co-treated with FASLG protein] results in decreased phosphorylation of AKT1 protein] (PMID 31445927)
- [idelalisib co-treated with FASLG protein] results in decreased phosphorylation of AKT1 protein (PMID 31445927)
- palbociclib promotes the reaction [idelalisib results in decreased phosphorylation of AKT1 protein] (PMID 23676220)
- AKT activator SC79 inhibits the reaction [[FASLG protein co-treated with idelalisib] results in increased expression of and affects the localization of BAX protein] (PMID 31445927)
- [FASLG protein co-treated with idelalisib] results in increased expression of and affects the localization of BAX protein (PMID 31445927)
- AKT activator SC79 inhibits the reaction [[FASLG protein co-treated with idelalisib] results in decreased expression of BCL2 protein] (PMID 31445927)
- [FASLG protein co-treated with idelalisib] results in decreased expression of BCL2 protein (PMID 31445927)
- AKT activator SC79 inhibits the reaction [[FASLG protein co-treated with idelalisib] results in decreased expression of BCL2L1 protein] (PMID 31445927)
- [FASLG protein co-treated with idelalisib] results in decreased expression of BCL2L1 protein (PMID 31445927)
- AKT activator SC79 inhibits the reaction [[FASLG protein co-treated with idelalisib] results in increased cleavage of BID protein] (PMID 31445927)
- [FASLG protein co-treated with idelalisib] results in increased cleavage of BID protein (PMID 31445927)
- [palbociclib results in increased susceptibility to idelalisib] which results in increased cleavage of CASP3 protein (PMID 23676220)
- AKT activator SC79 inhibits the reaction [idelalisib promotes the reaction [FASLG protein results in increased cleavage of CASP8 protein]] (PMID 31445927)
- AKT activator SC79 inhibits the reaction [[TNF protein co-treated with idelalisib] results in increased activity of CASP8 protein] (PMID 31445927)
- idelalisib promotes the reaction [FASLG protein results in increased cleavage of CASP8 protein] (PMID 31445927)
- [TNF protein co-treated with idelalisib] results in increased activity of CASP8 protein (PMID 31445927)
- AKT activator SC79 inhibits the reaction [[FASLG protein co-treated with idelalisib] results in decreased expression of CFLAR protein] (PMID 31445927)
- AKT activator SC79 inhibits the reaction [[TNF protein co-treated with idelalisib] results in decreased expression of CFLAR protein] (PMID 31445927)
- [FASLG protein co-treated with idelalisib] results in decreased expression of CFLAR protein (PMID 31445927)
- [TNF protein co-treated with idelalisib] results in decreased expression of CFLAR protein (PMID 31445927)
- AKT activator SC79 inhibits the reaction [idelalisib inhibits the reaction [FASLG protein results in increased phosphorylation of RELA protein]] (PMID 31445927)
- idelalisib inhibits the reaction [FASLG protein results in increased phosphorylation of RELA protein] (PMID 31445927)
- idelalisib inhibits the reaction [Lipopolysaccharides results in increased phosphorylation of MTOR protein] (PMID 34978009)
- [palbociclib results in increased susceptibility to idelalisib] which results in increased cleavage of PARP1 protein (PMID 23676220)
- idelalisib inhibits the reaction [Lipopolysaccharides results in increased expression of VEGFA mRNA] (PMID 34978009)
- idelalisib inhibits the reaction [Lipopolysaccharides results in increased expression of VEGFA protein] (PMID 34978009)

Effects on cell and tissue processes:
- idelalisib results in increased activation of cysteine-type endopeptidase activity involved in apoptotic process, in Hepatocytes, Cells, Cultured (PMID 29655783)
- [idelalisib affects the susceptibility to FAS protein] which affects apoptotic process, in Hep G2 Cells (PMID 31445927)
- [idelalisib affects the susceptibility to FAS protein] which affects apoptotic process, in Hepatocytes, Cells, Cultured (PMID 31445927)
- idelalisib promotes the reaction [Arsenic Trioxide results in increased apoptotic process], in MCF-7 Cells (PMID 31539632)
- idelalisib promotes the reaction [TNF protein results in increased apoptotic process], in Hep G2 Cells (PMID 31445927)
- idelalisib promotes the reaction [TNF protein results in increased apoptotic process], in Hepatocytes, Cells, Cultured (PMID 31445927)
- idelalisib results in increased apoptotic process, in MCF-7 Cells (PMID 31539632)
- idelalisib results in increased cell death, in B-Lymphocytes, Cell Line, Tumor (PMID 23676220)
- [palbociclib results in increased susceptibility to idelalisib] which results in increased cell death, in B-Lymphocytes, Cell Line, Tumor (PMID 23676220)
- RB1 protein affects the reaction [[palbociclib results in increased susceptibility to idelalisib] which results in increased cell death], in B-Lymphocytes, Cell Line, Tumor (PMID 23676220)
- idelalisib promotes the reaction [Arsenic Trioxide results in decreased cell growth], in Bone Marrow, Cell Line, Tumor (PMID 30316766)
- idelalisib results in decreased cell growth, in Bone Marrow, Cell Line, Tumor (PMID 30316766)
- idelalisib results in decreased cell population proliferation, in B-Lymphocytes, Tumor Cells, Cultured (PMID 23676220)
- palbociclib promotes the reaction [idelalisib results in decreased cell population proliferation], in B-Lymphocytes, Tumor Cells, Cultured (PMID 23676220)
- [idelalisib affects the susceptibility to FAS protein] which affects cellular metabolic process, in Hep G2 Cells (PMID 31445927)
- idelalisib promotes the reaction [4-(2,6-dichlorobenzoylamino)-1H-pyrazole-3-carboxylic acid piperidin-4-ylamide results in decreased cellular metabolic process], in Bone Marrow Cells, Cell Line, Tumor (PMID 32802093)
- [idelalisib results in increased susceptibility to TNF protein] which results in decreased cellular metabolic process, in Hep G2 Cells (PMID 31445927)
- AKT activator SC79 inhibits the reaction [idelalisib promotes the reaction [FASLG protein results in increased death-inducing signaling complex assembly]], in Hep G2 Cells (PMID 31445927)
- idelalisib promotes the reaction [FASLG protein results in increased death-inducing signaling complex assembly], in Hep G2 Cells (PMID 31445927)
- AKT activator SC79 inhibits the reaction [[FASLG protein co-treated with idelalisib] results in increased release of cytochrome c from mitochondria], in Hep G2 Cells (PMID 31445927)
- [FASLG protein co-treated with idelalisib] results in increased release of cytochrome c from mitochondria, in Hep G2 Cells (PMID 31445927)
